Left side:
- L-glutamine(104)-[histone H2A]: GENERIC:10418; reactive part L-glutamine residue (CHEBI:30011, position 104)
- S-adenosyl-L-methionine [S-adenosyl-L-methionine zwitterion]: CHEBI:59789; formula C15H23N6O5S, charge 1; SMILES C[S+](CC[C@H]([NH3+])C(=O)[O-])C[C@H]1O[C@@H](n2cnc3c(N)ncnc32)[C@H](O)[C@@H]1O
Right side:
- N(5)-methyl-L-glutamine(104)-[histone H2A]: GENERIC:10419; reactive part N(5)-methyl-L-glutamine residue (CHEBI:61891, position 104)
- S-adenosyl-L-homocysteine [S-adenosyl-L-homocysteine zwitterion]: CHEBI:57856; formula C14H20N6O5S, charge 0; SMILES Nc1ncnc2c1ncn2[C@@H]1O[C@H](CSCC[C@H]([NH3+])C(=O)[O-])[C@@H](O)[C@H]1O
- H(+) [hydron]: CHEBI:15378; formula H, charge 1; SMILES [H+]
Reaction SMILES (left to right): *N[C@@H](CCC(N)=O)C(*)=O.C[S+](CC[C@H]([NH3+])C(=O)[O-])C[C@H]1O[C@@H](N2C=NC3=C2N=CN=C3N)[C@H](O)[C@@H]1O>>*N[C@@H](CCC(=O)NC)C(*)=O.NC1=NC=NC2=C1N=CN2[C@@H]1O[C@H](CSCC[C@H]([NH3+])C(=O)[O-])[C@@H](O)[C@H]1O.[H+]
Status: approved, chemically balanced.

Literature: PMID:24352239

These participants make up RHEA:43228: L-glutamine(104)-[histone H2A] + S-adenosyl-L-methionine = N(5)-methyl-L-glutamine(104)-[histone H2A] + S-adenosyl-L-homocysteine + H(+)
Gene Ontology function: GO:1990259 histone H2AQ104 methyltransferase activity
Comment: Methylation of glutamine, occurring on human histone H2A at position 104.
Specific form of: L-glutaminyl-[histone H2A] + S-adenosyl-L-methionine = N(5)-methyl-L-glutaminyl-[histone H2A] + S-adenosyl-L-homocysteine + H(+) (RHEA:50904)
